Organism: Methylocella silvestris (strain DSM 15510 / CIP 108128 / LMG 27833 / NCIMB 13906 / BL2)

Sub-pathway: L-leucine from 3-methyl-2-oxobutanoate
Step 2 of 4: 3-isopropylmalate dehydratase large subunit, gene leuC (Msil_0636), UniProt B8EN95, EC 4.2.1.33
  (2R,3S)-3-isopropylmalate = (2S)-2-isopropylmalate [RHEA:32287]
  Cofactors: [4Fe-4S] cluster
  Function: Catalyzes the isomerization between 2-isopropylmalate and 3-isopropylmalate, via the formation of 2-isopropylmaleate.
  Evidence for the pathway: by sequence model
Step 2 of 4: 3-isopropylmalate dehydratase small subunit, gene leuD (Msil_1147), UniProt B8ENI5, EC 4.2.1.33
  (2R,3S)-3-isopropylmalate = (2S)-2-isopropylmalate [RHEA:32287]
  Evidence for the pathway: by sequence model

Pathway: L-leucine biosynthesis (amino-acid biosynthesis) in Methylocella silvestris (strain DSM 15510 / CIP 108128 / LMG 27833 / NCIMB 13906 / BL2).
